TlmF, Cytochrome P450 (MITE MITE0000088; uniprot A0A0P0G6I4, genpept ALJ49912.1)

Organism: Salinispora pacifica DSM 45543 = CNS-863
Cluster: thiolactomycin (MIBiG BGC0001237)
Cofactors: Heme, Fe

Reaction 1: oxidation
  C/C=C(C)/C=C(C)/C(O)=C(/C)C(=O)[S-] => C/C=C(\C)C1OC1(C)C(O)=C(C)C(=O)[S-] [intermediate]
  reaction SMARTS: [#6:1]\[#6:2]=[#6:3](/[#6:4])\[#6:5]=[#6:6](/[#6:7])\[#6:8](\[#8:9])=[#6:10](\[#6:11])-[#6:12](-[#16-:13])=[O:14]>>[#6:1]\[#6:2]=[#6:3](/[#6:4])-[#6:5]1-[#8:6][C:7]1([#6:8])[#6:9](\[#8:10])=[#6:11](\[#6:12])-[#6:13](-[#16-:14])=[O:15]
  evidence: Heterologous expression, Knock-out studies; doi:10.1002/cbic.201700090

References: doi:10.1002/cbic.201700090